Organism: Arabidopsis thaliana
Source: PlantGSEA

Genes (19):
- AT1G24735 (S-adenosyl-L-methionine-dependent methyltransferases superfamily protein)
- AT1G59950 (NAD(P)-linked oxidoreductase superfamily protein)
- AT1G59960 (NAD(P)-linked oxidoreductase superfamily protein)
- AT4G22870 (2-oxoglutarate (2OG) and Fe(II)-dependent oxygenase superfamily protein)
- AT5G66220 (Chalcone-flavanone isomerase family protein)
- BAN (NAD(P)-binding Rossmann-fold superfamily protein)
- C4H (cinnamate-4-hydroxylase)
- CCoAOMT1 (S-adenosyl-L-methionine-dependent methyltransferases superfamily protein)
- CYP98A3 (cytochrome P450, family 98, subfamily A, polypeptide 3)
- CYP98A8 (cytochrome P450, family 98, subfamily A, polypeptide 8)
- CYP98A9 (cytochrome P450, family 98, subfamily A, polypeptide 9)
- DFR (dihydroflavonol 4-reductase)
- F3H (flavanone 3-hydroxylase)
- FLS1 (flavonol synthase 1)
- FLS3 (flavonol synthase 3)
- LDOX (leucoanthocyanidin dioxygenase)
- TT4 (Chalcone and stilbene synthase family protein)
- TT5 (Chalcone-flavanone isomerase family protein)
- TT7 (Cytochrome P450 superfamily protein)

Flavonoid biosynthesis

Gene set: KEGG_FLAVONOID_BIOSYNTHESIS
Flavonoids are a major class of plant secondary metabolites that serves a multitude of functions including pigments and antioxidant activity. Flavonoids are synthesized from phenylpropanoid derivatives by condensation with malonyl-CoA. For example, condensation of p-coumaroyl-CoA (C6-C3) with three malonyl-CoA (C3) molecules results in naringenin chalcone with a diphenylpropane (C6-C3-C6) unit, which is converted to naringenin with the flavone (2-phenylchromen-4-one) backbone by conjugate ring closure. These and further modifications yield a variety of structural forms including chalcones, flavanones, dihyroflavonols, and flavans, anthocyanins, flavones and flavonols, and isoflavonoids.
Authors: Liming Lai and Xijin Ge
Collection: KEGG
